# CLDN16 (claudin 16)

Organism: Homo sapiens
Source: PhosphoSitePlus regulatory sites

Modified sites with a known effect (2):
- S147 phosphorylation: VDVYVERsTLVLHNI | domain PMP22_Claudin | function: molecular association, regulation; intracellular localization | process: endocytosis, induced | protein binding: STX8 (induced) | PMID 24659781; 28623232
- T233 phosphorylation: AKMYAVDtRV_____ | function: molecular association, regulation; intracellular localization | protein binding: ZO1 (disrupted); TRPV5 (induced) | note: Induce Ca2+permeation; increased the Trpv5 channel conductance and cell surface abundance levels | PMID 31488724

Protein type: Cell adhesion; Membrane protein, integral; Membrane protein, multi-pass
UniProt: Q9Y5I7
